Pathway: lipoprotein biosynthesis (signal peptide cleavage)
Organism: Aeromonas hydrophila subsp. hydrophila (strain ATCC 7966 / DSM 30187 / BCRC 13018 / CCUG 14551 / JCM 1027 / KCTC 2358 / NCIMB 9240 / NCTC 8049)

Class: Protein modification

Member: Lipoprotein signal peptidase, gene lspA (AHA_0683), UniProt A0KG40, EC 3.4.23.36
  Release of signal peptides from bacterial membrane prolipoproteins. Hydrolyzes -Xaa-Yaa-Zaa-|-(S,diacylglyceryl)Cys-, in which Xaa is hydrophobic (preferably Leu), and Yaa (Ala or Ser) and Zaa (Gly or Ala) have small, neutral side chains.
  Location: Cell inner membrane; Multi-pass membrane protein
  Function: This protein specifically catalyzes the removal of signal peptides from prolipoproteins.
  Evidence for the pathway: by sequence model
